MNXR143031: Met L ala L exchange

Reaction: Met L ala L (MNXM8868) [side 1] = Met L ala L (MNXM8868) [side 2]
Mass and charge balanced. Transport between compartments.
Compounds:
- Met L ala L (MNXM8868; biggM:met_L_ala__L)

The same reaction in each source database:
- BiGG EX_met_L_ala__L_e (Met L ala L exchange): Met L ala L C8H16N2O3S [model boundary] = Met L ala L C8H16N2O3S [extracellular]
